Organism: Synechococcus elongatus PCC 7942
Source: SynelCyc 26.5

Reaction steps:
1. ferroheme b + 3 oxygen + 3 reduced [NADPH-hemoprotein reductase] + 2 H+ => biliverdin-IX-α + Fe2+ + carbon monoxide + 3 oxidized [NADPH-hemoprotein reductase] + 3 H2O (EC 1.14.99.3)
   enzyme: Heme oxygenase, encoded by pbsA1 (SYNPCC7942_1858)
2. biliverdin-IX-α + 4 reduced ferredoxin [iron-sulfur] cluster + 4 H+ => (2R,3Z)-phycocyanobilin + 4 oxidized ferredoxin [iron-sulfur] cluster (EC 1.3.7.5)
   enzyme: phycocyanobilin:ferredoxin oxidoreductase, encoded by pcyA (SYNPCC7942_1225)
3. (2R,3Z)-phycocyanobilin => (2R,3E)-phycocyanobilin (EC 5.2.1; spontaneous)

Genes (3): pbsA1, pcyA, petF3

Pathway name: phycocyanobilin biosynthesis

Identifier: PWY-5917
Pathway class: Cofactor, Carrier, and Vitamin Biosynthesis
Linked pathways: ferroheme b -> heme biosynthesis I (aerobic)
Evidence: computational, experimental
References: PMID 11283349

Summary:
Phytobilins are linear tetrapyrrole molecules that are synthesized by plants, algae and cyanobacteria. Major classes of phytobilins are:

1. phycobilins, which are precursors of the chromophores of phycobiliproteins [PMID 16663825] and some algal phytochromes [PMID 8616213]

2. phytochromobilins, which are precursors of the chromophores of higher plant phytochromes [PMID 1634523, 7744741].

Phycobiliproteins are light-harvesting accessory pigments of cyanobacteria, red algae and cryptophytes, and phytochromes are photoreversible light signal-transducing pigments of plants, some algae, and some cyanobacteria.

One of the major phycobiliproteins in cyanobacteria is phycocyanins, and its chromophore is called phycocyanobilin. There are two stereoisomers of phycocyanobilin, but apparently only (2R,3Z)-phycocyanobilin is produced initially, with the second isomer potentially produced by a distinct bilin isomerase [PMID 1939256].

(2R,3Z)-phycocyanobilin is biosynthesized from heme in a pathway that begins with the opening of the tetrapyrrole macrocycle of protoheme to form biliverdin-IX-α, in a reaction catalyzed by heme oxygenase 1 [PMID 9744099].

In at least some cyanobacteria, such as Synechocystis sp. PCC 6803, biliverdin-IX-α is converted to (2R,3Z)-phycocyanobilin by a single enzyme, phycocyanobilin:ferredoxin oxidoreductase, encoded by the G-10655 gene [PMID 11283349].

A similar conversion is apparently catalyzed by multiple enzyme in the red algae Cyanidium caldarium [PMID 2505754].
